TMEM191B (Homo sapiens): relations recorded in Comparative Toxicogenomics Database

TMEM191B is affected by Licochalcone B [PMID 33647349]; aristolochic acid A [PMID 33212167]; bis(2-ethylhexyl) phthalate [PMID 28412506]; dexamethasone [PMID 25136773]; genistein [PMID 25136773]; sunitinib [PMID 31533062].